Organism: not recorded

Reactions catalysed
Nicotinic acid adenine dinucleotide + Water => Adenosine monophosphate + nicotinate β-D-ribonucleotide
NAD + Water => Adenosine monophosphate + Nicotinamide ribotide
FAD + Water => Adenosine monophosphate + Flavin Mononucleotide

Enzyme or complex: Nucleotide diphosphatase (Uncharacterized protein, enpp3, UniProt A0A1L8G8V9)